Relations of Homo sapiens U2AF2 in PhosphoSitePlus, through Pathway Commons

U2AF2 has its phosphorylation controlled by CDK1 [PMID 17081983, 17287340, 17924679, 18187866, 18220336, 18234856 and 38 more].